Pathway: Dilated cardiomyopathy
KEGG reference pathway map05414
Class: Human Diseases > Cardiovascular disease

Dilated cardiomyopathy (DCM) is a heart muscle disease characterised by dilation and impaired contraction of the left or both ventricles that results in progressive heart failure and sudden cardiac death from ventricular arrhythmia. Genetically inherited forms of DCM ("familial" DCM) have been identified in 25-35% of patients presenting with this disease, and the inherited gene defects are an important cause of "familial" DCM. The pathophysiology may be separated into two categories: defects in force generation and defects in force transmission. In cases where an underlying pathology cannot be identified, the patient is diagnosed with an "idiopathic" DCM. Current hypotheses regarding causes of "idiopathic" DCM focus on myocarditis induced by enterovirus and subsequent autoimmune myocardium impairments. Antibodies to the beta1-adrenergic receptor (beta1AR), which are detected in a substantial number of patients with "idiopathic" DCM, may increase the concentration of intracellular cAMP and intracellular Ca2+, a condition often leading to a transient hyper-performance of the heart followed by depressed heart function and heart failure.

Interactions and regulation:
  Key: -> activation, -| inhibition, => induced expression, =| repressed expression, --- binding, -+- dissociation, ..> indirect effect, -/- lost interaction, ... state change.
  LAMA1_2 --- DAG1
  DAG1 --- DAG1
  DAG1 --- DMD; the complex of SGCD + SGCG/SGCZ + SGCB + SGCA/SGCE
  DMD --- ACTB_G1
  IGH -> ADRB1
  ADRB1 -> GNAS
  GNAS -> ADCY1 group (ADCY1, ADCY2, ADCY3, ADCY4, ADCY5, ADCY6, ADCY7, ADCY8, ADCY9)
  ADCY1 group -> 3',5'-Cyclic AMP
  3',5'-Cyclic AMP -> PKA
  PKA -> CACNA1C group (CACNA1C, CACNA1D, CACNA1F, CACNA1S, CACNB1, CACNB2, CACNB3, CACNB4, CACNA2D1, CACNA2D2, CACNA2D3, CACNA2D4, CACNG1, CACNG2, CACNG3, CACNG4, CACNG5, CACNG6, CACNG7, CACNG8); RYR2 (phosphorylation)
  PKA -| PLN (phosphorylation)
  PLN -| ATP2A
  the complex of ITGA1 group (ITGA1, ITGA2, ITGA2B, ITGA3, ITGA4, ITGA5, ITGA6, ITGA7, ITGA8, ITGA9, ITGA10, ITGA11, ITGAV) + ITGB1 group (ITGB1, ITGB3, ITGB4, ITGB5, ITGB6, ITGB7, ITGB8) --- ACTB_G1
  SSPN --- the complex of SGCD + SGCG/SGCZ + SGCB + SGCA/SGCE
  CAV3 --- NOS1
  NOS1 --- the complex of SNTA/SNTB + DTNA + DMD
  TNNC1 --- TNNI3; TNNT2
  TNNT2 --- TNNI3; TPM1 group (TPM1, TPM2, TPM3, TPM4)
  TNNI3 --- ACTC1
  ACTC1 --- TPM1 group; MYH6_7
  MYH6_7 --- MYL3; MYL2
  MYBPC3 --- MYH6_7

Orthologs on the map:
  tumor necrosis factor superfamily, member 2 (TNF, TNFA, K03156): human TNF
  adrenergic receptor beta-1 (ADRB1, K04141): human ADRB1
  protein kinase A (PKA, K04345) [EC 2.7.11.11]: human PRKACA, PRKACB, PRKACG, PRKX; budding yeast TPK1, TPK3, TPK2
  guanine nucleotide-binding protein G(s) subunit alpha (GNAS, K04632): human GNAS
  voltage-dependent calcium channel L type alpha-1C (CACNA1C, CAV1.2, K04850): human CACNA1C
  voltage-dependent calcium channel L type alpha-1D (CACNA1D, CAV1.3, K04851): human CACNA1D
  voltage-dependent calcium channel L type alpha-1F (CACNA1F, CAV1.4, K04853): human CACNA1F
  voltage-dependent calcium channel L type alpha-1S (CACNA1S, CAV1.1, K04857): human CACNA1S
  voltage-dependent calcium channel alpha-2/delta-1 (CACNA2D1, K04858): human CACNA2D1
  voltage-dependent calcium channel alpha-2/delta-2 (CACNA2D2, K04859): human CACNA2D2
  voltage-dependent calcium channel alpha-2/delta-3 (CACNA2D3, K04860): human CACNA2D3
  voltage-dependent calcium channel alpha-2/delta-4 (CACNA2D4, K04861): human CACNA2D4
  voltage-dependent calcium channel beta-1 (CACNB1, K04862): human CACNB1
  voltage-dependent calcium channel beta-2 (CACNB2, K04863): human CACNB2
  voltage-dependent calcium channel beta-3 (CACNB3, K04864): human CACNB3
  voltage-dependent calcium channel beta-4 (CACNB4, K04865): human CACNB4
  voltage-dependent calcium channel gamma-1 (CACNG1, K04866): human CACNG1
  voltage-dependent calcium channel gamma-2 (CACNG2, K04867): human CACNG2
  voltage-dependent calcium channel gamma-3 (CACNG3, K04868): human CACNG3
  voltage-dependent calcium channel gamma-4 (CACNG4, K04869): human CACNG4
  voltage-dependent calcium channel gamma-5 (CACNG5, K04870): human CACNG5
  voltage-dependent calcium channel gamma-6 (CACNG6, K04871): human CACNG6
  voltage-dependent calcium channel gamma-7 (CACNG7, K04872): human CACNG7
  voltage-dependent calcium channel gamma-8 (CACNG8, K04873): human CACNG8
  ryanodine receptor 2 (RYR2, K04962): human RYR2
  insulin-like growth factor 1 (IGF1, K05459): human IGF1
  laminin, alpha 1/2 (LAMA1_2, K05637): human LAMA1, LAMA2
  actin beta/gamma 1 (ACTB_G1, K05692): human ACTB, ACTG1
  integrin beta 1 (ITGB1, CD29, K05719): human ITGB1
  solute carrier family 8 (sodium/calcium exchanger) (SLC8A, NCX, K05849): human SLC8A2, SLC8A1, SLC8A3
  phospholamban (PLN, K05852): human PLN
  P-type Ca2+ transporter type 2A (ATP2A, K05853) [EC 7.2.2.10]: human ATP2A1, ATP2A2, ATP2A3
  troponin C, slow skeletal and cardiac muscles (TNNC1, K05865): human TNNC1
  dystroglycan 1 (DAG1, K06265): human DAG1
  integrin alpha 2B (ITGA2B, CD41, K06476): human ITGA2B
  integrin alpha 1 (ITGA1, CD49a, K06480): human ITGA1
  integrin alpha 2 (ITGA2, CD49b, K06481): human ITGA2
  integrin alpha 3 (ITGA3, CD49c, K06482): human ITGA3
  integrin alpha 4 (ITGA4, CD49d, K06483): human ITGA4
  integrin alpha 5 (ITGA5, CD49e, K06484): human ITGA5
  integrin alpha 6 (ITGA6, CD49f, K06485): human ITGA6
  integrin alpha V (ITGAV, CD51, K06487): human ITGAV
  integrin beta 3 (ITGB3, CD61, K06493): human ITGB3
  integrin beta 4 (ITGB4, CD104, K06525): human ITGB4
  integrin alpha 7 (ITGA7, K06583): human ITGA7
  integrin alpha 8 (ITGA8, K06584): human ITGA8
  integrin alpha 9 (ITGA9, K06585): human ITGA9
  integrin alpha 10 (ITGA10, K06586): human 101060422, ITGA10
  integrin alpha 11 (ITGA11, K06587): human ITGA11
  integrin beta 5 (ITGB5, K06588): human ITGB5
  integrin beta 6 (ITGB6, K06589): human ITGB6
  integrin beta 7 (ITGB7, K06590): human ITGB7
  integrin beta 8 (ITGB8, K06591): human ITGB8
  immunoglobulin heavy chain (IGH, K06856): human IGH
  desmin (DES, K07610): human DES
  adenylate cyclase 1 (ADCY1, K08041) [EC 4.6.1.1]: human ADCY1
  adenylate cyclase 2 (ADCY2, K08042) [EC 4.6.1.1]: human ADCY2
  adenylate cyclase 3 (ADCY3, K08043) [EC 4.6.1.1]: human ADCY3
  adenylate cyclase 4 (ADCY4, K08044) [EC 4.6.1.1]: human ADCY4
  adenylate cyclase 5 (ADCY5, K08045) [EC 4.6.1.1]: human ADCY5
  adenylate cyclase 6 (ADCY6, K08046) [EC 4.6.1.1]: human ADCY6
  adenylate cyclase 7 (ADCY7, K08047) [EC 4.6.1.1]: human ADCY7
  adenylate cyclase 8 (ADCY8, K08048) [EC 4.6.1.1]: human ADCY8
  adenylate cyclase 9 (ADCY9, K08049) [EC 4.6.1.1]: human ADCY9
  tropomyosin 3 (TPM3, K09290): human TPM3
  angiotensinogen (AGT, SERPINA8, K09821): human AGT
  myosin regulatory light chain 2 (MYL2, K10351): human MYL2
  dystrophin (DMD, K10366): human DMD
  tropomyosin 1 (TPM1, K10373): human TPM1
  tropomyosin 2 (TPM2, K10374): human TPM2
  tropomyosin 4 (TPM4, K10375): human TPM4
  troponin I, cardiac muscle (TNNI3, K12044): human TNNI3
  troponin T, cardiac muscle (TNNT2, K12045): human TNNT2
  actin, alpha cardiac muscle (ACTC1, K12314): human ACTC1
  delta-sarcoglycan (SGCD, K12563): human SGCD
  gamma-sarcoglycan (SGCG, K12564): human SGCG
  alpha-sarcoglycan (SGCA, K12565): human SGCA
  beta-sarcoglycan (SGCB, K12566): human SGCB
  titin (TTN, K12567) [EC 2.7.11.1]: human TTN
  myosin-binding protein C, cardiac-type (MYBPC3, K12568): human MYBPC3
  emerin (EMD, K12569): human EMD
  lamin A/C (LMNA, K12641): human LMNA
  myosin light chain 3 (MYL3, K12749): human MYL3
  caveolin 3 (CAV3, K12959): human CAV3
  nitric-oxide synthase, brain (NOS1, K13240) [EC 1.14.13.39]: human NOS1
  transforming growth factor beta-1 (TGFB1, K13375): human TGFB1
  transforming growth factor beta-2 (TGFB2, K13376): human TGFB2
  transforming growth factor beta-3 (TGFB3, K13377): human TGFB3
  myosin heavy chain 6/7 (MYH6_7, K17751): human MYH6, MYH7
  sarcospan (SSPN, K22194): human SSPN
  alpha-syntrophin (SNTA, K24063): human SNTA1
  beta-syntrophin (SNTB, K24064): human SNTB1, SNTB2
  dystrobrevin alpha (DTNA, K26998): human DTNA
  epsilon-sarcoglycan (SGCE, K27061): human SGCE
  zeta-sarcoglycan (SGCZ, K27062): human SGCZ

Compounds:
  Calcium cation (C00076)
  3',5'-Cyclic AMP (C00575)
  Sodium cation (C01330)

Diseases:
  Dilated cardiomyopathy (H00294)

Related pathways:
  Cardiac muscle contraction (map04260)
  TGF-beta signaling pathway (map04350)
  ECM-receptor interaction (map04512)
  Renin-angiotensin system (map04614)
  Viral myocarditis (map05416)

References:
  Fatkin D and Graham RM. Molecular mechanisms of inherited cardiomyopathies. Physiol Rev 82:945-80 (2002) doi:10.1152/physrev.00012.2002
  Lappe JM et al. Recent insights into the role of autoimmunity in idiopathic dilated cardiomyopathy. J Card Fail 14:521-30 (2008) doi:10.1016/j.cardfail.2008.02.016
  Zhao P et al. Pathogenesis and therapy of autoimmunity-induced dilated cardiomyopathy. Front Biosci 14:1708-15 (2009) doi:10.2741/3334
  Franz WM et al. Cardiomyopathies: from genetics to the prospect of treatment. Lancet 358:1627-37 (2001) doi:10.1016/S0140-6736(01)06657-0
  Towbin JA and Bowles NE. The failing heart. Nature 415:227-33 (2002) doi:10.1038/415227a
  Luk A et al. Dilated cardiomyopathy: a review. J Clin Pathol 62:219-25 (2009) doi:10.1136/jcp.2008.060731
  Yoshikawa T et al. Autoimmune mechanisms underlying dilated cardiomyopathy. Circ J 73:602-7 (2009) doi:10.1253/circj.CJ-08-1151
  Mason JW. Myocarditis and dilated cardiomyopathy: an inflammatory link. Cardiovasc Res 60:5-10 (2003) doi:10.1016/S0008-6363(03)00437-1
  Jahns R et al. Direct evidence for a beta 1-adrenergic receptor-directed autoimmune attack as a cause of idiopathic dilated cardiomyopathy. J Clin Invest 113:1419-29 (2004) doi:10.1172/JCI20149
  Liu PP and Mason JW. Advances in the understanding of myocarditis. Circulation 104:1076-82 (2001) doi:10.1161/hc3401.095198
  Tam PE. Coxsackievirus myocarditis: interplay between virus and host in the pathogenesis of heart disease. Viral Immunol 19:133-46 (2006) doi:10.1089/vim.2006.19.133
  PubMed ids linked to this entry: 11524405, 11716909, 11805847, 12270949, 14522402, 15146239, 16817756, 18672201, 19017683, 19246813, 19273156
